MNXR185355: reaction in the MetaNetX namespace

Reaction: Reduced flavin (MNXM728242) + 6-deoxotyphasterol (MNXM732428) + O2 (MNXM735438) = Flavin (MNXM729101) + 6-deoxocastasterone (MNXM735210) + H2O (WATER)
Not balanced or not checked.
Compounds:
- Reduced flavin (MNXM728242; seedM:cpd21035), C12H11N4O2*, charge 0, SMILES [*]N1C2=CC(C)=C(C)C=C2NC2C(=O)NC(=O)N=C21
- 6-deoxotyphasterol (MNXM732428; chebi:20717), C28H50O3, charge 0, SMILES CC(C)[C@H](C)[C@@H](O)[C@H](O)[C@@H](C)[C@H]1CC[C@H]2[C@@H]3CC[C@H]4C[C@H](O)CC[C@]4(C)[C@H]3CC[C@]12C
- O2 (MNXM735438; chebi:15379), O2, charge 0, SMILES O=O
- Flavin (MNXM729101; seedM:cpd11630), C12H9N4O2*, charge 0, SMILES [*]N1C2=CC(C)=C(C)C=C2N=C2C(=O)NC(=O)N=C21
- 6-deoxocastasterone (MNXM735210; chebi:20712), C28H50O4, charge 0, SMILES CC(C)[C@H](C)[C@@H](O)[C@H](O)[C@@H](C)[C@H]1CC[C@H]2[C@@H]3CC[C@H]4C[C@H](O)[C@H](O)C[C@]4(C)[C@H]3CC[C@]12C
- H2O (WATER; mnx:WATER), H2O, charge 0, SMILES [H]O[H]

The same reaction in each source database:
- ModelSEED rxn43758: O2 + 6-Deoxotyphasterol + Reduced flavin = H2O + H+ + Flavin + 6-Deoxocastasterone
